Organism: Methylocella silvestris (strain DSM 15510 / CIP 108128 / LMG 27833 / NCIMB 13906 / BL2)

Member: Ubiquinone biosynthesis O-methyltransferase, gene ubiG (Msil_1561), UniProt B8EI29, EC 2.1.1.222, 2.1.1.64
  a 3-demethylubiquinol + S-adenosyl-L-methionine = a ubiquinol + S-adenosyl-L-homocysteine + H(+) [RHEA:44380]
  a 3-(all-trans-polyprenyl)benzene-1,2-diol + S-adenosyl-L-methionine = a 2-methoxy-6-(all-trans-polyprenyl)phenol + S-adenosyl-L-homocysteine + H(+) [RHEA:31411]
  Function: O-methyltransferase that catalyzes the 2 O-methylation steps in the ubiquinone biosynthetic pathway.
  Evidence for the pathway: by sequence model

Pathway: ubiquinone biosynthesis (cofactor biosynthesis) in Methylocella silvestris (strain DSM 15510 / CIP 108128 / LMG 27833 / NCIMB 13906 / BL2).
